Organism: Homo sapiens

Steps (the source gives no order):

Reaction 1: FSTL3 binds Activin
Two molecules of FSTL3 bind an Activin dimer (Sidis et al. 2002, Stamler et al. 2008). FSTL3 has been experimentally shown to bind Activin A and Activin B (Schneyer et al. 2003). Binding of FSTL3 to Activin AB is inferred. A portion of FSTL3 is also located in the nucleus (Tortoriello et al. 2001), however FSTL3:Activin complexes have not been demonstrated in the nucleus.
2 FSTL3 + Activin A,AB,B => Activin A,AB,B:FSTL3
Location: extracellular region
Where:
  Activin A,AB,B = any of INHBA dimer, Activin AB, INHBB dimer
  INHBA dimer = complex of 2 INHBA
  Activin AB = complex of INHBA, INHBB
  INHBB dimer = complex of 2 INHBB
  Activin A,AB,B:FSTL3 = complex of 2 FSTL3, Activin A,AB,B
References, PMID: 18768470, 11459787, 12697670, 11956142

Reaction 2: Follistatin (FST) binds Activin
Two molecules of Follistatin (FST) bind an Activin dimer in serum or follicular fluid (Schneyer et al. 1992, Krummen et al. 1993, Schneyer et al. 1994, Thompson et al. 2005). FST has been experimentally shown to bind Activin A and Activin B (Schneyer et al. 2003). Binding of FST to Activin AB is inferred.
Activin A,AB,B + 2 FST => Activin A,AB,B:FST
Location: extracellular region
Where:
  Activin A,AB,B:FST = complex of Activin A,AB,B, 2 FST
References, PMID: 1592877, 7678220, 12697670, 8033815, 16198295

Members (4): FST, FSTL3, INHBA, INHBB

Name of the pathway: Antagonism of Activin by Follistatin
Reactome R-HSA-2473224

Part of: Signaling by Activin

Both Follistatin (FST) and Follistatin-like-3 (FSTL3) irreversibly bind Activin dimers and prevent Activin from interacting with its receptor (reviewed in Schneyer et al. 2004, Xia and Schneyer 2009). Though functionally similar in vitro, FST and FSTL3 do not function identically in vivo. Mice lacking FST die shortly after birth due to defects in muscle and bone (Matzuk et al. 1995); mice lacking FSTL3 are viable but have altered glucose metabolism (Mukherjee et al. 2007).
References, PMID: 7885475, 17229845, 19273500, 15451564